MNXR205375: reaction in the MetaNetX namespace

Reaction: PGH3 + NADP(+) + H2O = H(+) + (5Z,8Z,11Z,14Z,17Z)-eicosapentaenoate + 2 O2 + NADPH
Mass and charge balanced.
Compounds:
- PGH3 (MNXM1560461; vmhM:CE7088), C20H29O5, charge -1, SMILES CC/C=C/C[C@@H](O)C=C[C@@H]1[C@@H](CC=CCCCC(=O)[O-])[C@@H]2C[C@H]1OO2
- NADP(+) (MNXM5; chebi:58349), C21H25N7O17P3, charge -3, SMILES NC(=O)C1=CC=C[N+]([C@@H]2O[C@H](COP(=O)([O-])OP(=O)([O-])OC[C@H]3O[C@@H](N4C=NC5=C4N=CN=C5N)[C@H](OP(=O)([O-])[O-])[C@@H]3O)[C@@H](O)[C@H]2O)=C1
- H2O (WATER; mnx:WATER), H2O, charge 0, SMILES [H]O[H]
- H(+) (MNXM1; mnx:PROTON), H, charge 1, SMILES [H+]
- (5Z,8Z,11Z,14Z,17Z)-eicosapentaenoate (MNXM727959; chebi:58562), C20H29O2, charge -1, SMILES CC/C=C\C/C=C\C/C=C\C/C=C\C/C=C\CCCC(=O)[O-]
- O2 (MNXM735438; chebi:15379), O2, charge 0, SMILES O=O
- NADPH (MNXM738702; chebi:57783), C21H26N7O17P3, charge -4, SMILES NC(=O)C1=CN([C@@H]2O[C@H](COP(=O)([O-])OP(=O)([O-])OC[C@H]3O[C@@H](N4C=NC5=C4N=CN=C5N)[C@H](OP(=O)([O-])[O-])[C@@H]3O)[C@@H](O)[C@H]2O)C=CC1

The same reaction in each source database:
- VMH HMR_2581: 2 O2 + h + Nicotinamide adenine dinucleotide phosphate - reduced + timnodonic acid C20:5, n-3 => Water + Nicotinamide adenine dinucleotide phosphate + PGH3
- VMH HMR_2582: h + 2 O2 + Nicotinamide adenine dinucleotide phosphate - reduced + timnodonic acid C20:5, n-3 => Water + Nicotinamide adenine dinucleotide phosphate + PGH3
